Complex: Hoxb8-Meis2-Pbx3 complex
Organism: Mus musculus
Source: CORUM 5.0

Subunits:
1. Hoxb8
2. Meis2
3. Pbx3